YNCB0004W (SGD:S000006600)
Organism: Saccharomyces cerevisiae S288C
Type: Gene Ontology causal activity model

Annotated activities:
- YNCB0004W acts in translational elongation [curator inference: PMID 9023104]
- YNCB0004W has triplet codon-amino acid adaptor activity [match to sequence model: PMID 9023104]
Other statements:
- YNCB0004W (located in cytosol) [curator inference: PMID 9023104]